Relations of Homo sapiens RBPMS-AS1 in Comparative Toxicogenomics Database, through Pathway Commons

RBPMS-AS1 is affected by bisphenol A [PMID 31715268]; cisplatin [PMID 27392435].